Activation of unfolded protein response
A Concise Review on the Role of Endoplasmic Reticulum Stress in the Development of Autoimmunity in Vitiligo Pathogenesis. Shahnawaz D. Jadeja, et al. Front Immunol. 2020;11:624566. PMC7890234, F1

Activation of unfolded protein response. Due to stress conditions, unfolded protein levels increase in the ER lumen. The dissociation of GRP78 from transmembrane sensors PERK, ATF6, and IRE1 leads to the activation of UPR signaling. Activation of IRE1 and PERK results in their oligomerization and transphosphorylation. Active IRE1 triggers the unconventional splicing of XBP1u mRNA resulting in the translation of an active transcription factor sXBP1. The active IRE1 can also interact with JNK and TRAF2 and thereby activating downstream signaling. The activation of ATF6 leads to its translocation to the Golgi and its proteolytic cleavage, resulting in a transcriptionally active form. Activation of PERK triggers phosphorylation of elF2α leading to global translational attenuation and favoring translation of ATF4. Activation of all three pathways activate downstream transcriptional machinery resulting in expression of target genes to overcome the stress conditions. Persistent and excessive ER stress may lead to activation of mitochondria mediated cell death pathway.

Possible Homo sapiens genes, matched automatically to the figure's text: ATF6, TRAF2, EIF2A, ATF4, XBP1, BAX
